Carbohydrate metabolism in Actinobacillus succinogenes (strain ATCC 55618 / DSM 22257 / CCUG 43843 / 130Z)

Class: Carbohydrate metabolism

Member: Apulose-4-phosphate transketolase subunit A, gene aptA (Asuc_0171), UniProt A6VKQ4, EC 2.2.1.13
  apulose 4-phosphate + D-glyceraldehyde 3-phosphate = D-xylulose 5-phosphate + dihydroxyacetone phosphate [RHEA:57024] PMID:29867142
  Cofactors: thiamine diphosphate
  Evidence for the pathway: experimental (PMID:29867142)
Member: Apulose-4-phosphate transketolase subunit B, gene aptB (Asuc_0170), UniProt A6VKQ3, EC 2.2.1.13
  apulose 4-phosphate + D-glyceraldehyde 3-phosphate = D-xylulose 5-phosphate + dihydroxyacetone phosphate [RHEA:57024] PMID:29867142
  Cofactors: thiamine diphosphate
  Evidence for the pathway: experimental (PMID:29867142)
